Mir682 (MGI:MGI:3629911)
Organism: Mus musculus
Type: Gene Ontology causal activity model

Annotated activities:
- Mir682 acts causally upstream of or within myoblast proliferation involved in skeletal muscle regeneration [PMID 20841498]